# importin-9
KEGG ortholog K20224
Symbol: IPO9, RANBP9

[Pathways]
* Nucleocytoplasmic transport (map03013)

[Functional classification]
* KEGG Orthology (KO) > Brite Hierarchies > Protein families: genetic information processing > Ribosome biogenesis
* Ribosome biogenesis > Eukaryotic type > Pre-40S particles > Export and cytoplasmic maturation factors
* Ribosome biogenesis > Eukaryotic type > Pre-60S particles > Export and cytoplasmic maturation factors

[Genes in model organisms]
* Homo sapiens (human): IPO9
* Mus musculus (house mouse): Ipo9
* Drosophila melanogaster (fruit fly): Ipo9
* Saccharomyces cerevisiae (budding yeast): KAP114
* Arabidopsis thaliana (thale cress): AT1G26170
* Rattus norvegicus (rat): Ipo9
* Danio rerio (zebrafish): ipo9
* Schizosaccharomyces pombe (fission yeast): kap114
* Oryza sativa japonica (Japanese rice): 4340740

[Cross-references]
* COG: COG5656
* GO: 0031267
* TC: 1.I.1

[References]
* Jakel S et al. Importins fulfil a dual function as nuclear import receptors and cytoplasmic chaperones for exposed basic domains. EMBO J 21:377-86 (2002) doi:10.1093/emboj/21.3.377
